FGF20: pathway-derived functional interactions
Reactome functional interaction network. Organism: Homo sapiens.

- FGF20 acts on [activation, catalysis] HRAS, KRAS, NRAS.
- FGF20 acts on [catalysis, same complex, shared input] RPS27A, UBA52, UBB, UBC.
- FGF20 acts on and is acted on by [activation, catalysis, shared input] FGF2.
- FGF20 acts on and is acted on by [catalysis, same complex, shared input] FGFR2, FGFR3, FGFR4, FRS2.
- FGF20 acts on and is acted on by [catalysis, shared input] FGF1, FGF10, FGF16, FGF17, FGF18, FGF19, FGF22, FGF23, FGF3, FGF4, FGF5, FGF6, FGF7, FGF8, FGF9, KLB.
- FGF20 acts on and is inhibited (-) by [catalysis, inhibition, same complex, shared input] FGFR1.
- FGF20 is acted on by [activation] GIPC1, IL1RAP, IL1RL1, IL33, IRAK1, IRAK4, MYD88, TGFBR3, TRAF6.
- FGF20 is acted on by [catalysis] MAPK1, MAPK3.
- FGF20 is functionally linked, without direction, to [activation, inhibition] ANOS1.
- FGF20 is functionally linked, without direction, to [same complex, shared input] CBL, FLRT1, FLRT2, FLRT3, FRS3, GAB1, GRB2, PIK3CA, PIK3R1, PLCG1, PTPN11, SHC1, SOS1.
- FGF20 is functionally linked, without direction, to [same complex] PIK3CB, PIK3R2.